Riboflavin biosynthesis in Yersinia pestis bv. Antiqua (strain Nepal516)

Class: Cofactor biosynthesis

Sub-pathway: 2-hydroxy-3-oxobutyl phosphate from D-ribulose 5-phosphate
Step 1 of 1: 3,4-dihydroxy-2-butanone 4-phosphate synthase, gene ribB (YPN_0517), UniProt Q1CMD1, EC 4.1.99.12
  D-ribulose 5-phosphate = (2S)-2-hydroxy-3-oxobutyl phosphate + formate + H(+) [RHEA:18457]
  Cofactors: Mg(2+), Mn(2+)
  Evidence for the pathway: by sequence model

Sub-pathway: riboflavin from 2-hydroxy-3-oxobutyl phosphate and 5-amino-6-(D-ribitylamino)uracil
Step 1 of 2: 6,7-dimethyl-8-ribityllumazine synthase, gene ribH (YPN_0906), UniProt Q1CL92, EC 2.5.1.78
  (2S)-2-hydroxy-3-oxobutyl phosphate + 5-amino-6-(D-ribitylamino)uracil = 6,7-dimethyl-8-(1-D-ribityl)lumazine + phosphate + 2 H2O + H(+) [RHEA:26152]
  Evidence for the pathway: by sequence model
